Map: Huntington disease
KEGG network variation map nt06461, Homo sapiens
Category: Disease view; Neurodegenerative disease

Members:
* mGluR5-Ca2+ -apoptotic pathway (N00984): Glutamate -> GRM5 -> GNAQ -> PLCB -> IP3 -> ITPR -> Ca2+ -- MCU -> Ca2+(mito) -- MPTP -> CYCS == APAF1 -> CASP9 -> (CASP3,CASP7)
* Mutation-caused aberrant Htt to mGluR5-Ca2+ -apoptotic pathway (N00985): Glutamate -> GRM5 -> GNAQ -> PLCB -> IP3 -> (ITPR+HTT*) -> Ca2+ -- MCU -> Ca2+(mito) -- MPTP -> CYCS == APAF1 -> CASP9 -> (CASP3,CASP7)
* VGCC-Ca2+ -apoptotic pathway (N00967): Ca2+(extracellular) -- VGCC -> Ca2+ -- MCU -> Ca2+(mito) -- MPTP -> CYCS == APAF1 -> CASP9 -> (CASP3,CASP7)
* Mutation-caused aberrant Htt to VGCC-Ca2+ -apoptotic pathway (N00986): HTT* -| STX1A -| VGCC(N-type) -> Ca2+
* Transport of calcium (N00970): Glutamate -> NMDAR -> Ca2+
* Mutation-caused aberrant Htt to transport of calcium (N00987): HTT* // DLG4 -> NMDAR -> Ca2+ -- MCU -> Ca2+(mito) -- MPTP -> CYCS == APAF1 -> CASP9 -> CASP3
* 26S proteasome-mediated protein degradation (N01029): (Protein+UB) -- 26S -> Peptide
* Mutation-caused aberrant Htt to 26S proteasome-mediated protein degradation (N01061): HTT* -| 26S
* Autophagy-vesicle nucleation/elongation/maturation, mTORC1-PI3KC3-C1 (N00155): mTORC1 -> ULK1_complex -> PI3KC3-C1
* Mutation-caused aberrant Htt to autophagy-vesicle nucleation (N00993): HTT* -| (BECN1+PIK3C3+ATG14+PIK3R4+AMBRA1) -> PI3P
* Extrinsic apoptotic pathway (N00145): TNF -> TNFRSF1A -> (RIPK1+TRADD+TRAF2/5) -> FADD -> CASP8 -> (CASP3,CASP7)
* Mutation-caused aberrant Htt to extrinsic apoptotic pathway (N00983): HTT* // (HIP1+IFT57) -> CASP8 -> CASP3
* TNF-JNK signaling pathway (N00446): TNF -> TNFRSF1A -> (RIPK1+TRADD+TRAF2/5) -> (TAK1+TAB1/2) -> MKK4/7 -> JNK -> AP1
* Mutation-caused aberrant Htt to TNF-JNK signaling pathway (N00992): HTT* -> MLK2 -> MKK7 -> JNK
* Electron transfer in Complex II (N00988): Succinate -- CxII -> QH2
* Mutation-caused aberrant Htt to electron transfer in Complex II (N00989): HTT* -| CxII -> QH2
* Electron transfer in Complex III (N00990): QH2 -- CxIII -> CytC
* Mutation-caused aberrant Htt to electron transfer in Complex III (N00991): HTT* -| CxIII -> CytC
* Retrograde axonal transport (N00976): (DCTN+DNAH+DNAI+DNALI1+DNAL) == (TUBA+TUBB)
* Mutation-caused aberrant Htt to retrograde axonal transport (N00977): (HTT*+HAP1) -| (DCTN+DNAH+DNAI+DNALI1+DNAL) == (TUBA+TUBB)
* Anterograde axonal transport (N00978): (KIF5+KLC) == (TUBA+TUBB)
* Mutation-caused aberrant Htt to anterograde axonal transport (N00979): HTT* -> JNK3 -| (KIF5+KLC) == (TUBA+TUBB)
* Mutation-caused aberrant Htt to REST-mediated transcriptional repression (N00980): HTT* // REST == (SIN3A+RCOR1+(HDAC1,HDAC2)) =| BDNF
* Mutation-caused aberrant Htt to CREB-mediated transcription (N00981): HTT* -| (CREB+TAF4) => PPARGC1A
* Mutation-caused aberrant Htt to p53-mediated transcription (N00982): HTT* -> TP53 => (BAX,BBC3)

Diseases:
* Huntington disease (H00059)

Cross-references:
* PATH: hsa05016
